RER1 (SGD:S000000507)
Organism: Saccharomyces cerevisiae S288C
Type: Gene Ontology causal activity model

Annotated activities:
- RER1 acts in retrograde vesicle-mediated transport, Golgi to endoplasmic reticulum [mutant phenotype: PMID 11238450]
- RER1 has no recorded molecular function [no data found: GO_REF:0000015]
- RER1 acts in protein retention in ER lumen [mutant phenotype: PMID 8707815]
Other statements:
- RER1 (located in COPI-coated vesicle) [mutant phenotype: PMID 11238450]
- RER1 (located in COPII-coated ER to Golgi transport vesicle) [direct assay: PMID 11157978]
- RER1 (located in fungal-type vacuole) [direct assay: PMID 22761830]